EC 3.2.1.1: alpha-amylase (BRENDA) (part 29 of 48)

Subunits:
- 1 * 43500, SDS-PAGE; Pisum sativum [Beers 1990]
- AmyA forms unique reversiblepoly-dispersed oligomers that show high thermal stability, sedimentation velocity and circular dichroism structure analysis; Halothermothrix orenii [Sivakumar 2006]
- HSA consists of three domains, dimer structure, packing, and interface, overview; Homo sapiens [Fisher 2006]
- SusG is composed of A, B, and C domains that share structural features with other amylases. The A domain, residues 43-152 and 364-607, has an eight-stranded alpha/beta barrel that contains the catalytic site, with the B domain, residues 153-215 and 336-363, inserted between beta3 and alpha3 of the A domain. The B domain consists of two two-stranded antiparallel beta sheets, two alpha helices, and three 310 helices that pack against the A domain and contribute to the size and accessibility of the active site. The C domain, residues 608-692, folds into an eight-stranded beta sandwich, structure model, overview; Bacteroides thetaiotaomicron [Koropatkin 2010]
- comparison of primary and secondary enzyme structure; Bacillus licheniformis [Wu 2018]
- enzyme structural organization, identification of several isozymes with molecular weights of 18-59 kDa in salivary gland by two-dimensional gel electrophoresis and MALDI-TOF mass spectrometry analysis, detailed overview; Homo sapiens [Hirtz 2005]
- enzyme three-dimensional structure homology modelling, overview; Tepidimonas fonticaldi [Allala 2019]
- loosly packed enzyme interior, secondary enzyme structure does not protect against aqueous environment, overview; Bacillus amyloliquefaciens [De 2005]
- peptide mapping, overview; Glycine max [Kumari 2010]
- presence of random coil conformation; Geobacillus sp. K1C [Sudan 2018]
- primary structure scheme; Pyrococcus furiosus [Yang 2004]
- the alpha-amylase has an alpha-1,4-glucan-maltose-1-phosphate maltosyltransferase domain (IPR021828) (aa 20-206) and a GH13 family domain (aa 199-574) of glycoside hydrolase (IPR015902); Arthrobacter agilis [Kim 2017]
- the enzyme occurs in two forms, an aggregated form I and a monomeric form II, the latter is more abundant, but unstable; Mytilus galloprovincialis [Lombrana 2005]
- the native enzyme contains 4.49% alpha-helices and 43.69% beta-sheets, while the denatured enzyme contains 11.53% alpha-helices and 28.35% beta-sheets; Laceyella sacchari [Shukla 2015]
- the overall structure of amylase AMY121 is composed by three distinct domains (A-C), which are typical in liquefying-type bacterial alpha-amylases, overview; uncultured bacterium [Yang 2016]
- three-dimensional enzyme structure modelling; Callosobruchus chinensis, Tribolium castaneum [Channale 2016]
- three-dimensional structure analysis of intact and unfolded enzyme; Bacillus amyloliquefaciens, Bacillus licheniformis [Fitter 2004]
- three-dimensional structure modelling; Zabrotes subfasciatus [Pelegrini 2006]
- x * 119560, SDS-PAGE; Lactococcus lactis [Wasko 2010]
- x * 135000, SDS-PAGE; Lacticaseibacillus manihotivorans [Aguilar 2000]
- x * 160000, SDS-PAGE; Alicyclobacillus acidocaldarius [Schwermann 1994]
- x * 28000, SDS-PAGE; Bacillus licheniformis [Krishnan 1983]
- x * 32500, SDS-PAGE; Penicillium brevicompactum [Balkan 2010]
- x * 36000, SDS-PAGE; Mycothermus thermophilus [Aquino 2003b]
- x * 42000, SDS-PAGE; Pyrococcus sp., Alphitobius diaperinus [Tachibana 1996, Cruz 2018]
- x * 42800, SDS-PAGE; Bacillus subtilis [Das 2004]
- x * 43000, about, SDS-PAGE; Bacillus subtilis [Homaei 2016]
- x * 44000, SDS-PAGE; Vigna angularis [Mar 2003]
- x * 45000, AMY1 or AMY2, SDS-PAGE; Hordeum vulgare [Yuk 2008]
- x * 45000, SDS-PAGE; Hordeum vulgare [Wong 2002]
- x * 45000, about, SDS-PAGE; Nocardiopsis sp. B2 [Homaei 2016]
- x * 45100, calculated from sequence; Musa acuminata [Junior 2006]
- x * 46000, MALDI-TOF analysis; Vigna radiata [Tripathi 2007]
- x * 46000, SDS-PAGE; Musa acuminata [Junior 2006]
- x * 47000, SDS-PAGE; Vigna angularis, Eleusine coracana, Sorghum bicolor [Mar 2003, Nirmala 2003, Sai Kumar 2009]
- x * 48000, SDS-PAGE; Aspergillus oryzae [Abdullah 2015]
- x * 48000, recombinant His6-tagged enzyme, SDS-PAGE; Bifidobacterium longum [Lee 2016]
- x * 49456, calculated from sequence; Pyrococcus sp. [Tachibana 1996]
- x * 49600, isozyme AI-1, SDS-PAGE, x * 56700, isozyme AI-2, SDS-PAGE, x * 100000, isozyme AII, SDS-PAGE; Meretrix lusoria [Tsao 2004]
- x * 50000, SDS-PAGE; Fusicoccum sp. [Champreda 2007]
- x * 50100, about, SDS-PAGE and sequence calculation; Bacillus sp. dsh19-1 [Dou 2018]
- x * 51000, SDS-PAGE; Hyphopichia burtonii [Takeuchi 2006]
- x * 51300, SDS-PAGE; Aspergillus oryzae [Bhanja Dey 2015]
- x * 51400, SDS-PAGE; Thermococcus sp. [Wang 2008]
- x * 51544, calculated from sequence; Thermococcus hydrothermalis [Leveque 2000]
- x * 51750, calculated from sequence; Hyphopichia burtonii [Kato 2007]
- x * 51948, calculated from sequence; Thermococcus onnurineus [Lim 2007]
- x * 52000, SDS-PAGE; Struthio camelus, Bacillus amyloliquefaciens, Alcaligenes faecalis, Euplotes focardii [Oosthuizen 1994, Demirkan 2005, Sen 2014, Yang 2013]
- x * 52480, SDS-PAGE; Vibrio sp. [Najafi 2005a]
- x * 52875, extracellular enzyme, calculation from nucleotide sequence; Pyrococcus furiosus [Jorgensen 1997]
- x * 53000, SDS-PAGE; Bacillus subtilis, Moneuplotes crassus, Bacillus sp. MB6 [Nagarajan 2006, Liu 2008a, Yang 2013, Paul 2017]
- x * 53000, SDS-PAGE, intestine alpha-amylase; Ascaris suum [Zoltowska 2001]
- x * 53000, extracellular enzyme, SDS-PAGE; Bacillus sp. (in: Bacteria) [Igarashi 1998]
- x * 53000, recombinant enzyme, SDS-PAGE; Bacillus sp. (in: Bacteria), Saccharomycopsis fibuligera [Ikawa 1998, Hostinova 2010]
- x * 53600, SDS-PAGE; Thermococcus hydrothermalis [Leveque 2000]
- x * 54000, SDS-PAGE; Aspergillus awamori, Bacillus sp. (in: Bacteria) [Bhella 1985, Kindle 1983, Uchino 1982]
- x * 54000, SDS-PAGE, as fusion protein 965000 Da, combined with the maltose binding protein with 42500 Da; Haliotis discus discus [Nikapitiya 2009]
- x * 54000, SDS-PAGE, recombinant alpha-amylase; Bacillus sp. (in: Bacteria) [Chang 2003]
- x * 54000, SDS-PAGE, x * 52500, sequence calculation, mature enzyme; Aspergillus flavus [Karim 2018]
- x * 54000, recombinant wild-type enzyme, SDS-PAGE; Bacillus sp. (in: Bacteria) [Chi 2010]
- x * 55000, SDS-PAGE; Bacillus sp. (in: Bacteria), Nocardiopsis sp. [Hagihara 2001, Zhang 2008]
- x * 55000, about, SDS-PAGE; Bacillus cereus, Vibrio sp., Eisenia fetida, Bacillus licheniformis, Bacillus sp. I-3 [Homaei 2016]
- x * 55000, non-glycosylated alpha-amylase; Homo sapiens [Ramasubbu 2004]
- x * 55000, recombinant His-tagged enzyme, SDS-PAGE; Anoxybacillus sp. GXS-BL [Liao 2019]
- x * 55000-65000, SDS-PAGE; Acinetobacter sp. [Kindle 1983]
- x * 55331, deduced from nucleotide sequence, native ABA; Bacillus sp. (in: Bacteria) [Tull 2001]
- x * 55391, extracellular enzyme, SDS-PAGE; Bacillus sp. (in: Bacteria) [Igarashi 1998]
- x * 56091, deduced from nucloeotide sequence; Homo sapiens [Rydberg 2002]
- x * 56095, mass spectrometry; Homo sapiens [Rydberg 2002]
- x * 56269, MARDI-TOF mass spectrometry, non-glycosylated alpha-amylase; Mus musculus [Kato 2001]
- x * 56286, deduced from nucleotide sequence; Mus musculus [Kato 2001]
- x * 57000, SDS-PAGE; Apis mellifera [Babacan 2005]
- x * 57000, SDS-PAGE, native ABA; Bacillus sp. (in: Bacteria) [Tull 2001]
- x * 58000, SDS-PAGE; Geobacillus stearothermophilus, Geobacillus thermodenitrificans, Bacillus amyloliquefaciens [Brumm 1988, Ezeji 2006, Gangadharan 2009, Haghani 2012]
- x * 58000, about, SDS-PAGE; Thermus sp., Bacillus sp. KSM-K38, Bacillus sp. YX-1 [Homaei 2016]
- x * 58000, recombinant wild-type enzyme, SDS-PAGE; Geobacillus stearothermophilus [Gai 2018]
- x * 58403; Bacillus amyloliquefaciens [Fitter 2001]
- x * 58550; Bacillus licheniformis [Fitter 2001]
- x * 59000, SDS-PAGE; Streptomyces venezuelae, Geobacillus sp. K1C [Virolle 1988b, Sudan 2018]
- x * 60000, SDS-PAGE; Eisenia fetida [Ueda 2008]
- x * 60000, about, SDS-PAGE; Wangia sp. C52, Pseudomonas sp. K6-28-040 [Homaei 2016]
- x * 60000, recombinant His6-tagged enzyme, SDS-PAGE, x * 58500, about, sequence calculation; Ruminococcus bromii [Jung 2019]
- x * 61000, SDS-PAGE; Alkalimonas amylolytica, Saccharolobus shibatae [Wang 2006, Liu 2000]
- x * 61160, calculated from sequence; Alkalimonas amylolytica [Wang 2006]
- x * 62000, SDS-PAGE; Thermomonospora curvata [Glymph 1977]
- x * 62000, about, SDS-PAGE; Thermomonospora curvata [Homaei 2016]
- x * 62000, glycosylated HSA, SDS-PAGE, x * 56000, deglycosylated HSA, SDS-PAGE; Homo sapiens [Fisher 2006]
- x * 62000, glycosylated alpha-amylase; Homo sapiens [Ramasubbu 2004]
- x * 62000, recombinant His6-tagged mutant Gs4j-amyA N-terminally fused to OmpA signal peptide, SDS-PAGE, x * 58770, sequence calculation; Geobacillus sp. 4j [Jiang 2015]
- x * 62650, SDS-PAGE; Bacillus licheniformis [Morgan 1981]
- x * 63000, SDS-PAGE; Sus scrofa [Furuichi 1989]
- x * 64000, isozyme RBSA-1, SDS-PAGE, x * 47000, isozyme BSA-2, SDS-PAGE, x * 46000, isozyme RBLA, SDS-PAGE; Bacillus subtilis [Mitsuiki 2005]
- x * 65000, about, SDS-PAGE; Anoxybacillus flavithermus [Homaei 2016]
- x * 65000, recombinant enzyme, SDS-PAGE; Thermobifida fusca [Yang 2010a, Yang 2010b]
- x * 66000, SDS-PAGE; Alicyclobacillus acidocaldarius, Cryptococcus sp. (in: Fungi), Aspergillus oryzae [Kanno 1986, Iefuji 1996, Patel 2005]
- x * 66000, about, recombinant His-tagged chimeric mutant enzyme AmyP-Cr, sequence calculation; uncultured bacterium, Cryptococcus sp. S-2 [Peng 2018]
- x * 66000, wild-type and mutant enzymes, SDS-PAGE; Microbacterium foliorum [Roohi 2018]
- x * 67000, SDS-PAGE; Saitozyma flava [Galdino 2011]
- x * 67000, recombinant enzyme, SDS-PAGE; Klebsiella pneumoniae [Momma 2004]
- x * 67500, SDS-PAGE; Bacillus amyloliquefaciens [De 2005]
- x * 68000, SDS-PAGE; Bacillus subtilis, Alicyclobacillus acidocaldarius, Aspergillus oryzae [Hayashida 1988, Kindle 1983, Ramachandran 2004]
- x * 68000, about, SDS-PAGE; Bacillus sp. TS-23 [Homaei 2016]
- x * 68709, amino acid sequence calculation, x * 73000, recombinant His-tagged enzyme, SDS-PAGE; Lipomyces starkeyi [Kang 2004]
- x * 68800, recombinant enzyme, SDS-PAGE; Pseudoalteromonas sp. 2-3 [Sanchez 2019]
- x * 68900, recombinant AMY1-SBD fusion enzyme, amino acid sequence calculation, x * 75000, recombinant glycosylated AMY1-SBD fusion enzyme, SDS-PAGE; Hordeum vulgare [Juge 2006]
- x * 69200, SDS-PAGE; Bacillus sp. (in: Bacteria) [Hamilton 1999]
- x * 70000, about, SDS-PAGE; Saccharopolyspora sp. A9, Streptomyces sp. D1 [Homaei 2016]
- x * 71700, recombinant His-tagged enzyme, SDS-PAGE; Paenibacillus sp. SSG-1 [Xu 2018]
- x * 72026, calculated from sequence; Haloarcula japonica [Onodera 2013]
- x * 74000, SDS-PAGE, isoenzyme alpha-I1; Ascaris suum [Zoltowska 2001]
- x * 74000, SDS-PAGE, recombinant ABA, due to glycosylation by Pichia pastoris; Bacillus sp. (in: Bacteria) [Tull 2001]
- x * 75000, about, SDS-PAGE; Bacillus sp. ALSHL3 [Homaei 2016]
- x * 76084, amino acid sequence calculation; Pyrococcus furiosus [Yang 2004]
- x * 80000, about, SDS-PAGE; Bacillus subtilis [Homaei 2016]
- x * 80000, recombinant His6-tagged enzyme, SDS-PAGE, x * 79610, sequence calculation; Arthrobacter agilis [Kim 2017]
- x * 83000, C-terminally 6*His-tagged recombinant enzyme; Haloarcula japonica [Onodera 2013]
- x * 83000, SDS-PAGE, isoenzyme alpha-I2; Ascaris suum [Zoltowska 2001]
- x * 85000, SDS-PAGE; Anoxybacillus sp. AH1 [Acer 2016]

References:
[Beers 1990] Beers, E.P.; Duke, S.H. Characterization of alpha-amylase from shoots and cotyledons of pea (Pisum sativum L.) seedlings (1990), Plant Physiol., 92, 1154-1163.
[Virolle 1988b] Virolle, M.J.; Long, C.M.; Chang, S.; Bibb, M.J. Cloning, characterisation and regulation of an alpha-amylase gene from Streptomyces venezuelae (1988), Gene, 74, 321-334.
[Brumm 1988] Brumm, P.J.; Hebeda, R.E.; Teague, W.M. Purification and properties of a new, commercial, thermostable Bacillus stearothermophilus alpha-amylase (1988), Food Biotechnol., 2, 67-80.
[Furuichi 1989] Furuichi, Y.; Takahashi, T. Purification and characterization of porcine salivary amylase (1989), Agric. Biol. Chem., 53, 293-294.
[Hayashida 1988] Hayashida, S.; Teramoto, Y.; Inoue, T. Production and characterization of raw-potato-starch-digesting alpha-amylase from Bacillus subtilis 65 (1988), Appl. Environ. Microbiol., 54, 1516-1522.
[Kanno 1986] Kanno, M. A Bacillus acidocaldarius alpha-amylase that is highly stable to heat under acidic conditions (1986), Agric. Biol. Chem., 50, 23-31.
[Bhella 1985] Bhella, R.S.; Altosaar, I. Purification and some properties of the extracellular alpha-amylase from Aspergillus awamori (1985), Can. J. Microbiol., 31, 149-153.
[Krishnan 1983] Krishnan, T.; Chandra, A.K. Purification and characterization of alpha-amylase from Bacillus licheniformis CUMC305 (1983), Appl. Environ. Microbiol., 46, 430-437.
[Kindle 1983] Kindle, K.L. Characterization and production of thermostable alpha-amylase (1983), Appl. Biochem. Biotechnol., 8, 153-170.
[Uchino 1982] Uchino, F. A thermostable and unusually acidophilic amylase produced by a thermophilic acidophilic Bacillus sp. (1982), Agric. Biol. Chem., 46, 7-13.
[Morgan 1981] Morgan, F.J.; Priest, F.G. Characterization of a thermostable alpha-amylase from Bacillus licheniformis NCIB 6343 (1981), J. Appl. Bacteriol., 50, 107-114.
[Glymph 1977] Glymph, J.L.; Stutzenberger, F.J. Production, purification, and characterization of alpha-amylase from Thermomonospora curvata (1977), Appl. Environ. Microbiol., 34, 391-397.
[Jorgensen 1997] Jorgensen, S.; Vorgias, C.E.; Antranikian G. Cloning, sequencing, characterization, and expression of an extracellular alpha-amylase from the hyperthermophilic archaeon Pyrococcus furiosus in Escherichia coli and Bacillus subtilis (1997), J. Biol. Chem., 272, 16335-16342.
[Igarashi 1998] Igarashi, K.; Hatada, Y.; Hagihara, H.; Saeki, K.; Takaiwa, M.; Uemura, T.; Ara, K.; Ozaki, K.; Kawai, S.; Kobayashi, T.; Ito, S. Enzymatic properties of a novel liquefying alpha-amylase from an alkaliphilic Bacillus isolate and entire nucleotide and amino acid sequences (1998), Appl. Environ. Microbiol., 64, 3282-3289.
[Schwermann 1994] Schwermann, B.; Pfau, K.; Liliensiek, B.; Schleyer, M.; Fischer, T.; Bakker, E.P. Purification, properties and structural aspects of a thermoacidophilic alpha-amylase from Alicyclobacillus acidocaldarius ATCC 27009. Insight into acidostability of proteins (1994), Eur. J. Biochem., 226, 981-991.
[Hamilton 1999] Hamilton, L.M.; Kelly, C.T.; Fogarty, W.M. Purification and properties of the raw strach-degrading alpha-amylase of Bacillus sp. IMD 434 (1999), Biotechnol. Lett., 21, 111-115.
[Ikawa 1998] Ikawa, K.; Araki, H.; Tsujino, Y.; Hayashi, Y.; Igarashi, K.; Hatada, Y.; Hagihara, H.; Ozawa, T.; Ozaki, K.; Kobayashi, T.; Ito, S. Hyperexpression of the gene for a Bacillus alpha-amylase in Bacillus subtilis cells: enzymatic properties and crystallization of the recombinant enzyme (1998), Biosci. Biotechnol. Biochem., 62, 1720-1725.
[Iefuji 1996] Iefuji, H.; Chino, M.; Kato, M.; Iimura, Y. Raw-starch-digesting and thermostable alpha-amylase from the yeast Cryptococcus sp. S-2: purification, characterization, cloning and sequencing (1996), Biochem. J., 318, 989-996.
[Oosthuizen 1994] Oosthuizen, V.; Naude, R.J.; Oelofsen, W.; Muramoto, K.; Kamiya, H. Ostrich, pancreatic alpha-amylase: kinetic properties, amino terminal sequence and subsite structure (1994), Int. J. Biochem., 26, 1313-1321.
[Zoltowska 2001] Zoltowska, K. Purification and characterization of alpha-amylases from the intestine and muscle of Ascaris suum (Nematoda) (2001), Acta Biochim. Pol., 48, 763-774.
[Hagihara 2001] Hagihara, H.; Igarashi, K.; Hayashi, Y.; Endo, K.; Ikawa-Kitayama, K.; Ozaki, K.; Kawai, S.; Ito, S. Novel alpha-amylase that is highly resistant to chelating reagents and chemical oxidants from the alkaliphilic Bacillus isolate KSM-K38 (2001), Appl. Environ. Microbiol., 67, 1744-1750.
[Ramasubbu 2004] Ramasubbu, N.; Sundar, K.; Ragunath, C.; Rafi, M.M. Structural studies of a Phe256Trp mutant of human salivary alpha-amylase: implications for the role of a conserved water molecule in enzyme activity (2004), Arch. Biochem. Biophys., 421, 115-124.
[Fitter 2001] Fitter, J.; Herrmann, R.; Dencher, N.A.; Blume, A.; Hauss, T. Activity and stability of a thermostable alpha-amylase compared to its mesophilic homologue: mechanisms of thermal adaptation (2001), Biochemistry, 40, 10723-10731.
[Rydberg 2002] Rydberg, E.H.; Li, C.; Maurus, R.; Overall, C.M.; Brayer, G.D.; Withers, S.G. Mechanistic analyses of catalysis in human pancreatic alpha-amylase: detailed kinetic and structural studies of mutants of three conserved carboxylic acids (2002), Biochemistry, 41, 4492-4502.
[Mar 2003] Mar, S.S.; Mori, H.; Lee, J.H.; Fukuda, K.; Saburi, W.; Fukuhara, A.; Okuyama, M.; Chiba, S.; Kimura, A. Purification, characterization, and sequence analysis of two alpha-amylase isoforms from azuki bean, Vigna angularis, showing different affinity towards beta-cyclodextrin sepharose (2003), Biosci. Biotechnol. Biochem., 67, 1080-1093.
[Aguilar 2000] Aguilar, G.; Morlon-Guyot, J.; Trejo-Aguilar, B.; Guyot, J.P. Purification and characterization of an extracellular alpha-amylase produced by Lactobacillus manihotivorans LMG 18010, an amylolytic lactic acid bacterium (2000), Enzyme Microb. Technol., 27, 406-413.
[Chang 2003] Chang, C.T.; Lo, H.F.; Chi, M.C.; Yao, C.Y.; Hsu, W.H.; Lin, L.L. Identification of essential histidine residues in a recombinant alpha-amylase of thermophilic and alkalophilic Bacillus sp. strain TS-23 (2003), Extremophiles, 7, 505-509.
[Wong 2002] Wong, D.W.S.; Batt, S.B.; Robertson, G.H. Characterization of active barley alpha-amylase 1 expressed and secreted by Saccharomyces cerevisiae (2002), J. Protein Chem., 20, 619-623.
[Nirmala 2003] Nirmala, M.; Muralikrishna, G. Three alpha-amylases from malted finger millet (Ragi, Eleusine coracana, Indaf-15) - purification and partial characterization (2003), Phytochemistry, 62, 21-30.
[Tull 2001] Tull, D.; Gottschalk, T.E.; Svendsen, I.; Kramhoft, B.; Phillipson, B.A.; Bisgard-Frantzen, H.; Olsen, O.; Svensson, B. Extensive N-glycosylation reduces the thermal stability of a recombinant alkalophilic Bacillus alpha-amylase produced in Pichia pastoris (2001), Protein Expr. Purif., 21, 13-23.
[Kato 2001] Kato, S.; Ishibashi, M.; Tatsuda, D.; Tokunaga, H.; Tokunaga, M. Efficient expression, purification and characterization of mouse salivary alpha-amylase secreted from methylotrophic yeast, Pichia pastoris (2001), Yeast, 18, 643-655.
[Momma 2004] Momma, M.; Fujimoto, Z. Expression, crystallization and preliminary X-ray crystallographic studies of Klebsiella pneumoniae maltohexaose-producing alpha-amylase (2004), Acta Crystallogr. Sect. D, 60, 2352-2354.
[Fisher 2006] Fisher, S.Z.; Govindasamy, L.; Tu, C.; Agbandje-McKenna, M.; Silverman, D.N.; Rajaniemi, H.J.; McKenna, R. Structure of human salivary alpha-amylase crystallized in a C-centered monoclinic space group (2006), Acta Crystallogr. Sect. F, 62, 88-93.
[Yang 2004] Yang, S.J.; Lee, H.S.; Park, C.S.; Kim, Y.R.; Moon, T.W.; Park, K.H. Enzymatic analysis of an amylolytic enzyme from the hyperthermophilic archaeon Pyrococcus furiosus reveals its novel catalytic properties as both an alpha-amylase and a cyclodextrin-hydrolyzing enzyme (2004), Appl. Environ. Microbiol., 70, 5988-5995.
[Pelegrini 2006] Pelegrini, P.B.; Murad, A.M.; Grossi-de-Sa, M.F.; Mello, L.V.; Romeiro, L.A.; Noronha, E.F.; Caldas, R.A.; Franco, O.L. Structure and enzyme properties of Zabrotes subfasciatus alpha-amylase (2006), Arch. Insect Biochem. Physiol., 61, 77-86.
[Fitter 2004] Fitter, J.; Haber-Pohlmeier, S. Structural stability and unfolding properties of thermostable bacterial alpha-amylases: a comparative study of homologous enzymes (2004), Biochemistry, 43, 9589-9599.
[Juge 2006] Juge, N.; Nohr, J.; Le Gal-Coeffet, M.F.; Kramhoft, B.; Furniss, C.S.; Planchot, V.; Archer, D.B.; Williamson, G.; Svensson, B. The activity of barley alpha-amylase on starch granules is enhanced by fusion of a starch binding domain from Aspergillus niger glucoamylase (2006), Biochim. Biophys. Acta, 1764, 275-284.
[Das 2004] Das, K.; Doley, R.; Mukherjee, A.K. Purification and biochemical characterization of a thermostable, alkaliphilic, extracellular alpha-amylase from Bacillus subtilis DM-03, a strain isolated from the traditional fermented food of India (2004), Biotechnol. Appl. Biochem., 40, 291-298.
[Ramachandran 2004] Ramachandran, S.; Patel, A.K.; Nampoothiri, K.M.; Chandran, S.; Szakacs, G.; Soccol, C.R.; Pandey, A. Alpha amylase from a fungal culture grown on oil cakes and its properties (2004), Braz. Arch. Biol. Technol., 47, 309-317.
[Lombrana 2005] Lombrana, M.; Suarez, P.; San Juan, F. Two forms of alpha-amylase in mantle tissue of Mytilus galloprovincialis: purification and molecular properties of form II (2005), Comp. Biochem. Physiol. B, 142, 56-66.
[Najafi 2005a] Najafi, M.F.; Kembhavi, A. One step purification and characterization of an extracellular alpha-amylase from marine Vibrio sp. (2005), Enzyme Microb. Technol., 36, 535-539.
[Mitsuiki 2005] Mitsuiki, S.; Mukae, K.; Sakai, M.; Goto, M.; Hayashida, S.; Furukawa, K. Comparative characterization of raw starch hydrolyzing a-amylases from various Bacillus strains (2005), Enzyme Microb. Technol., 37, 410-416.
[Sivakumar 2006] Sivakumar, N.; Li, N.; Tang, J.W.; Patel, B.K.; Swaminathan, K. Crystal structure of AmyA lacks acidic surface and provide insights into protein stability at poly-extreme condition (2006), FEBS Lett., 580, 2646-2652.
[Kang 2004] Kang, H.K.; Lee, J.H.; Kim, D.; Day, D.F.; Robyt, J.F.; Park, K.H.; Moon, T.W. Cloning and expression of Lipomyces starkeyi alpha-amylase in Escherichia coli and determination of some of its properties (2004), FEMS Microbiol. Lett., 233, 53-64.
[Tsao 2004] Tsao, C.; Hsu, Y.; Chao, L.; Jiang, S. Purification and characterization of three amylases from viscera of hard clam Meretrix lusoria (2004), Fish. Sci., 70, 174-182.
[De 2005] De, M.; Das, K.P.; Chakrabartty, P.K. Purification and characterization of alpha-amylase from Bacillus amyloliquefaciens NCIM 2829 (2005), Indian J. Biochem. Biophys., 42, 287-294.
[Patel 2005] Patel, A.K.; Nampoothiri, K.M.; Ramachandran, S.; Szakacs, G.; Pandey, A. Partial purification and characterization of alpha-amylase produced by Aspergillus oryzae using spent-brewing grains (2005), Indian J. Biotechnol., 4, 336-341.
[Ezeji 2006] Ezeji, T.C.; Bahl, H. Purification, characterization, and synergistic action of phytate-resistant alpha-amylase and alpha-glucosidase from Geobacillus thermodenitrificans HRO10 (2006), J. Biotechnol., 125, 27-38.
[Babacan 2005] Babacan, S.; Rand, A.G. Purification of amylase from honey (2005), J. Food Sci., 70, C413-C418.
[Demirkan 2005] Demirkan, E.S.; Mikami, B.; Adachi, M.; Higasa, T.; Utsumi, S. alpha-Amylase from B. amyloliquefaciens: purification, characterization, raw starch degradation and expression in E. coli (2005), Process Biochem., 40, 2629-2636.
[Hirtz 2005] Hirtz, C.; Chevalier, F.; Centeno, D.; Rofidal, V.; Egea, J.C.; Rossignol, M.; Sommerer, N.; Deville de Periere, D. MS characterization of multiple forms of alpha-amylase in human saliva (2005), Proteomics, 5, 4597-4607.
[Nagarajan 2006] Nagarajan, D.R.; Rajagopalan, G.; Krishnan, C. Purification and characterization of a maltooligosaccharide-forming alpha-amylase from a new Bacillus subtilis KCC103 (2006), Appl. Microbiol. Biotechnol., 73, 591-597.
[Liu 2008a] Liu, Y.H.; Lu, F.P.; Li, Y.; Yin, X.B.; Wang, Y.; Gao, C. Characterisation of mutagenised acid-resistant alpha-amylase expressed in Bacillus subtilis WB600 (2008), Appl. Microbiol. Biotechnol., 78, 85-94.
[Takeuchi 2006] Takeuchi, A.; Shimizu-Ibuka, A.; Nishiyama, Y.; Mura, K.; Okada, S.; Tokue, C.; Arai, S. Purification and characterization of an alpha-amylase of Pichia burtonii isolated from the traditional starter "murcha" in Nepal (2006), Biosci. Biotechnol. Biochem., 70, 3019-3024.
[Champreda 2007] Champreda, V.; Kanokratana, P.; Sriprang, R.; Tanapongpipat, S.; Eurwilaichitr, L. Purification, biochemical characterization, and gene cloning of a new extracellular thermotolerant and glucose tolerant maltooligosaccharide-forming alpha-amylase from an endophytic ascomycete Fusicoccum sp. BCC4124 (2007), Biosci. Biotechnol. Biochem., 71, 2010-2020.
[Kato 2007] Kato, S.; Shimizu-Ibuka, A.; Mura, K.; Takeuchi, A.; Tokue, C.; Arai, S. Molecular cloning and characterization of an alpha-amylase from Pichia burtonii 15-1 (2007), Biosci. Biotechnol. Biochem., 71, 3007-3013.
[Wang 2006] Wang, N.; Zhang, Y.; Wang, Q.; Liu, J.; Wang, H.; Xue, Y.; Ma, Y. Gene cloning and characterization of a novel alpha-amylase from alkaliphilic Alkalimonas amylolytica (2006), Biotechnol. J., 1, 1258-1265.
[Junior 2006] Junior, A.V.; do Nascimento, J.R.; Lajolo, F.M. Molecular cloning and characterization of an alpha-amylase occurring in the pulp of ripening bananas and its expression in Pichia pastoris (2006), J. Agric. Food Chem., 54, 8222-8228.
[Zhang 2008] Zhang, J.W.; Zeng, R.Y. Purification and characterization of a cold-adapted alpha-amylase produced by Nocardiopsis sp. 7326 isolated from Prydz Bay, Antarctic (2008), Mar. Biotechnol., 10, 75-82.
[Tripathi 2007] Tripathi, P.; Lo Leggio, L.; Mansfeld, J.; Ulbrich-Hofmann, R.; Kayastha, A.M. alpha-Amylase from mung beans (Vigna radiata) - correlation of biochemical properties and tertiary structure by homology modelling (2007), Phytochemistry, 68, 1623-1631.
[Gangadharan 2009] Gangadharan, D.; Nampoothiri, K.M.; Sivaramakrishnan, S.; Pandey, A. Biochemical characterization of raw-starch-digesting alpha amylase purified from Bacillus amyloliquefaciens (2009), Appl. Biochem. Biotechnol., 158, 653-662.
[Wang 2008] Wang, S.; Lu, Z.; Lu, M.; Qin, S.; Liu, H.; Deng, X.; Lin, Q.; Chen, J. Identification of archaeon-producing hyperthermophilic alpha-amylase and characterization of the alpha-amylase (2008), Appl. Microbiol. Biotechnol., 80, 605-614.
[Sai Kumar 2009] Sai Kumar, R.S.; Singh, S.A.; Rao, A.G. Conformational stability of alpha-amylase from malted sorghum (Sorghum bicolor): reversible unfolding by denaturants (2009), Biochimie, 91, 548-557.
[Ueda 2008] Ueda, M.; Asano, T.; Nakazawa, M.; Miyatake, K.; Inouye, K. Purification and characterization of novel raw-starch-digesting and cold-adapted alpha-amylases from Eisenia foetida (2008), Comp. Biochem. Physiol. B, 150, 125-130.
[Nikapitiya 2009] Nikapitiya, C.; Oh, C.; Whang, I.; Kim, C.G.; Lee, Y.H.; Kim, S.J.; Lee, J. Molecular characterization, gene expression analysis and biochemical properties of alpha-amylase from the disk abalone, Haliotis discus discus (2009), Comp. Biochem. Physiol. B, 152, 271-281.
[Yuk 2008] Yuk, J.B.; Choi, S.H.; Lee, T.H.; Jang, M.U.; Park, J.M.; Yi, A.R.; Svensson, B.; Kim, T.J. Effects of calcium ion concentration on starch hydrolysis of barley alpha-amylase isozymes (2008), J. Microbiol. Biotechnol., 18, 730-734.
[Galdino 2011] Galdino, A.S.; Silva, R.N.; Lottermann, M.T.; Alvares, A.C.; de Moraes, L.M.; Torres, F.A.; de Freitas, S.M.; Ulhoa, C.J. Biochemical and structural characterization of Amy1: an alpha-amylase from Cryptococcus flavus expressed in Saccharomyces cerevisiae (2011), Enzyme Res., 2011, 157294.
[Chi 2010] Chi, M.C.; Chen, Y.H.; Wu, T.J.; Lo, H.F.; Lin, L.L. Engineering of a truncated alpha-amylase of Bacillus sp. strain TS-23 for the simultaneous improvement of thermal and oxidative stabilities (2010), J. Biosci. Bioeng., 109, 531-538.
[Yang 2010a] Yang, C.; Huang, Y.; Chen, C.; Wen, C. Expression of Thermobifida fusca thermostable raw starch digesting alpha-amylase in Pichia pastoris and its application in raw sago starch hydrolysis (2010), J. Ind. Microbiol. Biotechnol., 37, 401-406.
[Yang 2010b] Yang, C.H.; Huang, Y.C.; Chen, C.Y.; Wen, C.Y. Heterologous expression of Thermobifida fusca thermostable alpha-amylase in Yarrowia lipolytica and its application in boiling stable resistant sago starch preparation (2010), J. Ind. Microbiol. Biotechnol., 37, 953-960.
[Wasko 2010] Wasko, A.; Polak-Berecka, M.; Targonski, Z. A new protein of alpha-amylase activity from Lactococcus lactis (2010), J. Microbiol. Biotechnol., 20, 1307-1313.
[Kumari 2010] Kumari, A.; Singh, V.K.; Fitter, J.; Polen, T.; Kayastha, A.M. Alpha-amylase from germinating soybean (Glycine max) seeds - purification, characterization and sequential similarity of conserved and catalytic amino acid residues (2010), Phytochemistry, 71, 1657-1666.
[Balkan 2010] Balkan, B.; Ertan, F. The production of a new fungal alpha-amylase degraded the raw starch by means of solid-state fermentation (2010), Prep. Biochem. Biotechnol., 40, 213-228.
[Hostinova 2010] Hostinova, E.; Janecek, S.; Gasperik, J. Gene sequence, bioinformatics and enzymatic characterization of alpha-amylase from Saccharomycopsis fibuligera KZ (2010), Protein J., 29, 355-364.
[Koropatkin 2010] Koropatkin, N.M.; Smith, T.J. SusG: a unique cell-membrane-associated alpha-amylase from a prominent human gut symbiont targets complex starch molecules (2010), Structure, 18, 200-215.
[Liu 2000] Liu, L.; Chen, W.; Jin, C. Cloning and expression of the gene encoding novel alpha-amylase from Sulfolobus shibatae in E. coli (2000), Wei Sheng Wu Xue Bao, 40, 323-326.
[Tachibana 1996] Tachibana, Y.; Mendez Leclerre, M.; Fujiwara, S.; Takagi, M.; Imanaka, T. Cloning and expression of the alpha-amylase gene from the hyperthermophilic archaeon Pyrococcus sp. KOD 1, and characterization of the enzyme (1996), J. Ferment. Bioeng., 82, 224-232.
[Leveque 2000] Leveque, E.; Haye, B.; Belarbi, A. Cloning and expression of an alpha-amylase encoding gene from the hyperthermophilic archaebacterium Thermococcus hydrothermalis and biochemical characterisation of the recombinant enzyme (2000), FEMS Microbiol. Lett., 186, 67-71.
[Lim 2007] Lim, J.K.; Lee, H.S.; Kim, Y.J.; Bae, S.S.; Jeon, J.H.; Kang, S.G.; Lee, J.H. Critical factors to high thermostability of an alpha-amylase from hyperthermophilic archaeon Thermococcus onnurineus NA1 (2007), J. Microbiol. Biotechnol., 17, 1242-1248.
[Onodera 2013] Onodera, M.; Yatsunami, R.; Tsukimura, W.; Fukui, T.; Nakasone, K.; Takashina, T.; Nakamura, S. Gene analysis, expression, and characterization of an intracellular alpha-amylase from the extremely halophilic archaeon Haloarcula japonica (2013), Biosci. Biotechnol. Biochem., 77, 281-288.
[Sen 2014] Sen, S.; Dora, T.; Das, P.; Raut, S. Thermostable alpha-amylase enzyme production from hot spring isolates Alcaligenes faecalis SSB17 - statistical optimization (2014), Biocatal. Agricult. Biotechnol., 3, 218-226.
[Yang 2013] Yang, G.; Yang, G.; Aprile, L.; Turturo, V.; Pucciarelli, S.; Pucciarelli, S.; Miceli, C. Characterization and comparative analysis of psychrophilic and mesophilic alpha-amylases from Euplotes species: a contribution to the understanding of enzyme thermal adaptation (2013), Biochem. Biophys. Res. Commun., 438, 715-720.
[Haghani 2012] Haghani, K.; Khajeh, K.; Naderi-Manesh, H.; Ranjbar, B. Investigation on the effects of three X->histidine replacements on thermostability of alpha-amylase from Bacillus amyloliquefaciens (2012), J. Microbiol. Biotechnol., 22, 592-599.
[Aquino 2003b] Aquino, A.C.; Jorge, J.A.; Terenzi, H.F.; Polizeli, M.L. Studies on a thermostable alpha-amylase from the thermophilic fungus Scytalidium thermophilum (2003), Appl. Microbiol. Biotechnol., 61, 323-328 .
[Karim 2018] Karim, K.M.R.; Husaini, A.; Sing, N.N.; Sinang, F.M.; Roslan, H.A.; Hussain, H. Purification of an alpha amylase from Aspergillus flavus NSH9 and molecular characterization of its nucleotide gene sequence (2018), 3 Biotech, 8, 204 .
[Kim 2017] Kim, S.M.; Park, H.; Choi, J.I. Cloning and characterization of cold-adapted alpha-amylase from antarctic Arthrobacter agilis (2017), Appl. Biochem. Biotechnol., 181, 1048-1059 .
[Peng 2018] Peng, H.; Li, R.; Li, F.; Zhai, L.; Zhang, X.; Xiao, Y.; Gao, Y. Extensive hydrolysis of raw rice starch by a chimeric alpha-amylase engineered with alpha-amylase (AmyP) and a starch-binding domain from Cryptococcus sp. S-2 (2018), Appl. Microbiol. Biotechnol., 102, 743-750 .
[Bhanja Dey 2015] Bhanja Dey, T.; Banerjee, R. Purification, biochemical characterization and application of alpha-amylase produced by Aspergillus oryzae IFO-30103 (2015), Biocatal. Agricult. Biotechnol., 4, 83-90 .
[Dou 2018] Dou, S.; Chi, N.; Zhou, X.; Zhang, Q.; Pang, F.; Xiu, Z. Molecular cloning, expression, and biochemical characterization of a novel cold-active alpha-amylase from Bacillus sp. dsh19-1 (2018), Extremophiles, 22, 739-749 .
[Acer 2016] Acer, O.e.; Bekler, F.M.; Pirinccioglu, H.; Gueven, R.G.; Gueven, K. Purification and characterization of thermostable and detergent-stable alpha-amylase from Anoxybacillus sp. AH1 (2016), Food Technol. Biotechnol., 54, 70-77 .
[Gai 2018] Gai, Y.; Chen, J.; Zhang, S.; Zhu, B.; Zhang, D. Property improvement of alpha-amylase from Bacillus stearothermophilus by deletion of amino acid residues arginine 179 and glycine 180 (2018), Food Technol. Biotechnol., 56, 58-64 .
[Channale 2016] Channale, S.M.; Bhide, A.J.; Yadav, Y.; Kashyap, G.; Pawar, P.K.; Maheshwari, V.L.; Ramasamy, S.; Giri, A.P. Characterization of two coleopteran alpha-amylases and molecular insights into their differential inhibition by synthetic alpha-amylase inhibitor, acarbose (2016), Insect Biochem. Mol. Biol., 74, 1-11 .
[Wu 2018] Wu, X.; Wang, Y.; Tong, B.; Chen, X.; Chen, J. Purification and biochemical characterization of a thermostable and acid-stable alpha-amylase from Bacillus licheniformis B4-423 (2018), Int. J. Biol. Macromol., 109, 329-337 .
[Sudan 2018] Sudan, S.K.; Kumar, N.; Kaur, I.; Sahni, G. Production, purification and characterization of raw starch hydrolyzing thermostable acidic alpha-amylase from hot springs, India (2018), Int. J. Biol. Macromol., 117, 831-839 .
[Jung 2019] Jung, J.H.; An, Y.K.; Son, S.Y.; Jeong, S.Y.; Seo, D.H.; Kim, M.K.; Park, C.S. Characterization of a novel extracellular alpha-amylase from Ruminococcus bromii ATCC 27255 with neopullulanase-like activity (2019), Int. J. Biol. Macromol., 130, 605-614 .
[Allala 2019] Allala, F.; Bouacem, K.; Boucherba, N.; Azzouz, Z.; Mechri, S.; Sahnoun, M.; Benallaoua, S.; Hacene, H.; Jaouadi, B.; Bouanane-Darenfed, A. Purification, biochemical, and molecular characterization of a novel extracellular thermostable and alkaline alpha-amylase from Tepidimonas fonticaldi strain HB23 (2019), Int. J. Biol. Macromol., 132, 558-574 .
[Homaei 2016] Homaei, A.; Ghanbarzadeh, M.; Monsef, F. Biochemical features and kinetic properties of alpha-amylases from marine organisms (2016), Int. J. Biol. Macromol., 83, 306-314 .
[Lee 2016] Lee, H.W.; Jeon, H.Y.; Choi, H.J.; Kim, N.R.; Choung, W.J.; Koo, Y.S.; Ko, D.S.; You, S.; Shim, J.H. Characterization and application of BiLA, a psychrophilic alpha-amylase from Bifidobacterium longum (2016), J. Agric. Food Chem., 64, 2709-2718 .
[Roohi 2018] Roohi, A.; Kuddus, M. Strain improvement studies on Microbacterium foliorum GA2 for production of alpha-amylase in solid state fermentation Biochemical characteristics and wash performance analysis at low temperatures (2018), J. Gen. Appl. Microbiol., 63, 347-354 .
[Yang 2016] Yang, J.; Li, L.; Xiao, Y.; Li, J.; Long, L.; Wang, F.; Zhang, S. Identification and thermoadaptation engineering of thermostability conferring residue of deep sea bacterial alpha-amylase AMY121 (2016), J. Mol. Catal. B, 126, 56-63 .
[Abdullah 2015] Abdullah, R.; Ikram-Ul-Ha, I. Purification and characterisation of alpha-amylase produced by mutant strain of Aspergillus oryzae EMS-18 (2015), Nat. Prod. Res., 29, 710-716 .
[Cruz 2018] Cruz, W.O.; Sinhori, G.G.C.; de Lima, C.A.R.; Pontes, E.G. Biochemical properties of alpha-amylase from midgut of Alphitobius diaperinus (Panzer) (Coleoptera Tenebrionidae) larvae (2018), Neotrop. Entomol., 47, 698-708 .
[Shukla 2015] Shukla, R.; Singh, S. Characteristics and thermodynamics of alpha-amylase from thermophilic actinobacterium, Laceyella sacchari TSI-2 (2015), Process Biochem., 50, 2128-2136 .
[Paul 2017] Paul, J.; Lall, B.; Jadhav, S.; Tiwari, K. Parameters optimization and kinetics study of alpha-amylase enzyme of Bacillus sp. MB6 isolated from vegetable waste (2017), Process Biochem., 52, 123-129 .
[Jiang 2015] Jiang, T.; Cai, M.; Huang, M.; He, H.; Lu, J.; Zhou, X.; Zhang, Y. Characterization of a thermostable raw-starch hydrolyzing alpha-amylase from deep-sea thermophile Geobacillus sp. (2015), Protein Expr. Purif., 114, 15-22 .
[Xu 2018] Xu, Q.; Cao, Y.; Li, X.; Liu, L.; Qin, S.; Wang, Y.; Cao, Y.; Xu, H.; Qiao, D. Purification and characterization of a novel intracellular alpha-amylase with a wide variety of substrates hydrolysis and transglycosylation activity from Paenibacillus sp. SSG-1 (2018), Protein Expr. Purif., 144, 62-70 .
[Sanchez 2019] Sanchez, A.C.; Ravanal, M.C.; Andrews, B.A.; Asenjo, J.A. Heterologous expression and biochemical characterization of a novel cold-active alpha-amylase from the Antarctic bacteria Pseudoalteromonas sp. 2-3 (2019), Protein Expr. Purif., 155, 78-85 .
[Liao 2019] Liao, S.M.; Liang, G.; Zhu, J.; Lu, B.; Peng, L.X.; Wang, Q.Y.; Wei, Y.T.; Zhou, G.P.; Huang, R.B. Influence of calcium ions on the thermal characteristics of alpha-amylase from thermophilic Anoxybacillus sp. GXS-BL (2019), Protein Pept. Lett., 26, 148-157 .